Left side:
- (Z,S)-cinerolone: CHEBI:143952; formula C10H14O2, charge 0; SMILES C/C=C\CC1=C(C)[C@@H](O)CC1=O
- (1R,3R)-pyrethroyl-CoA [(1R,3R)-pyrethroyl-CoA(4−)]: CHEBI:143953; formula C32H46N7O19P3S, charge -4; SMILES COC(=O)/C(C)=C/[C@@H]1[C@@H](C(=O)SCCNC(=O)CCNC(=O)[C@H](O)C(C)(C)COP(=O)([O-])OP(=O)([O-])OC[C@H]2O[C@@H](n3cnc4c(N)ncnc43)[C@H](O)[C@@H]2OP(=O)([O-])[O-])C1(C)C
Right side:
- cinerin II: CHEBI:3707; formula C21H28O5, charge 0; SMILES C/C=C\CC1=C(C)[C@@H](OC(=O)[C@@H]2[C@@H](/C=C(\C)C(=O)OC)C2(C)C)CC1=O
- CoA [coenzyme A(4−)]: CHEBI:57287; formula C21H32N7O16P3S, charge -4; SMILES CC(C)(COP(=O)([O-])OP(=O)([O-])OC[C@H]1O[C@@H](n2cnc3c(N)ncnc32)[C@H](O)[C@@H]1OP(=O)([O-])[O-])[C@@H](O)C(=O)NCCC(=O)NCCS
Reaction SMILES (left to right): C/C=C\CC1=C(C)[C@@H](O)CC1=O.COC(=O)/C(C)=C/[C@@H]1[C@@H](C(=O)SCCNC(=O)CCNC(=O)[C@H](O)C(C)(C)COP(=O)([O-])OP(=O)([O-])OC[C@H]2O[C@@H](N3C=NC4=C3N=CN=C4N)[C@H](O)[C@@H]2OP(=O)([O-])[O-])C1(C)C>>C/C=C\CC1=C(C)[C@@H](OC(=O)[C@@H]2[C@@H](/C=C(\C)C(=O)OC)C2(C)C)CC1=O.CC(C)(COP(=O)([O-])OP(=O)([O-])OC[C@H]1O[C@@H](N2C=NC3=C2N=CN=C3N)[C@H](O)[C@@H]1OP(=O)([O-])[O-])[C@@H](O)C(=O)NCCC(=O)NCCS
Status: approved, chemically balanced.

Enzymes curated in Swiss-Prot (1 proteins, 1 organisms):
- Tanacetum cinerariifolium (Dalmatian daisy) (Chrysanthemum cinerariifolium): GLIP, GDSL lipase (H6U1I8; physiological direction left-to-right; experimental; PMID:22385412)

Literature: PMID:22385412

These participants make up RHEA:60764: (Z,S)-cinerolone + (1R,3R)-pyrethroyl-CoA = cinerin II + CoA
